Caption: (A) Exosomal and (B) microvesicle biogenesis pathways. (A) The exosomal pathway involves the inward budding of the endosomal membrane, forming MVBs that fuse with the plasma membrane to release exosomes. (B) The microvesicle pathway entails direct outward budding of the plasma membrane, resulting in the release of microvesicles. Both pathways contribute to intercellular communication
Paper: The dual role of extracellular vesicles derived from animal and human immune cells: A systematic review. Joseph Bagi Suleiman, et al. J Adv Vet Anim Res. 2025 Jun;12(2). PMC12506729, F2
Pathway figure: Dual role of extracellular vesicles derived from animal and human immune cells: A systematic review
